CNNM3 (cyclin M3)
Signalling relations curated in SPIKE. Organism: Homo sapiens.

- Interacts with: RBPMS (IP) [PMID 16189514, 16713569]; MDFI (IP) [PMID 16189514, 16713569]; PTP4A3 (Y2H) [PMID 17145710, 17353931]; HNRNPK (IP) [PMID 16189514, 16713569]; PTP4A2 (Y2H) [PMID 17145710, 17353931]; KRTAP4-12 (IP) [PMID 16189514, 16713569]